Pathway figure: Different input-specific signalling pathways activate Beta-glucan masking
Paper: Non-canonical signalling mediates changes in fungal cell wall PAMPs that drive immune evasion. Arnab Pradhan, et al. Nat Commun. 2019;10:5315. PMC6876565, F10
Automatic matches of the figure's words to Homo sapiens gene names (unchecked): PRKACA, PRKACB, PRKACG, PRKAR1A, PRKAR1B, PRKAR2A, PRKAR2B

Caption: Different input-specific signalling pathways activate β-glucan masking. Protein kinase A (PKA) signalling is required for iron limitation-induced, hypoxia and lactate-induced β-glucan masking (Fig. ). However, masking in response to iron limitation is not dependent upon adenylyl cyclase (Fig. ), unlike lactate-induced (Fig. ) or hypoxia-induced β-glucan masking. Regarding the upstream signalling modules, iron limitation activates β-glucan masking via the iron transceptor Ftr1 and the iron responsive transcription factor Sfe1. In contrast, lactate triggers β-glucan masking via the receptor, Gpr1 (ref. ) and the hypoxia signal appears to be transduced via mitochondrial ROS signalling. Hypoxia-induced mitochondrial ROS signalling seems to lie upstream of PKA signalling. In contrast, iron-related Ftr1-Sef1 signalling appears to act independently of PKA signalling (Fig. ). Since PKA signalling is not required for cell wall elaboration or growth under iron-limiting conditions (Fig. ) this pathway might promote β-glucan masking via cell wall remodelling mechanisms that remain to be defined. Ftr1-Sef1 signalling is required for cell wall elaboration and growth under iron limitation (Fig. ) and therefore might promote β-glucan masking by driving the synthesis of a relatively thick outer mannan layer (Figs. , ). Source data are provided as a Source Data file.
